Pathway: glycine biosynthesis
Organism: Syntrophobacter fumaroxidans (strain DSM 10017 / MPOB)

Class: Amino-acid biosynthesis

Sub-pathway: glycine from L-serine
Step 1 of 1: Serine hydroxymethyltransferase, gene glyA (Sfum_1377), UniProt A0LI16, EC 2.1.2.1
  (6R)-5,10-methylene-5,6,7,8-tetrahydrofolate + glycine + H2O = (6S)-5,6,7,8-tetrahydrofolate + L-serine [RHEA:15481]
  Cofactors: pyridoxal 5'-phosphate
  Location: Cytoplasm
  Function: Catalyzes the reversible interconversion of serine and glycine with tetrahydrofolate (THF) serving as the one-carbon carrier. This reaction serves as the major source of one-carbon groups required for the biosynthesis of purines, thymidylate, methionine, and other important biomolecules. Also exhibits THF-independent aldolase activity toward beta-hydroxyamino acids, producing glycine and aldehydes, via a retro-aldol mechanism.
  Evidence for the pathway: by sequence model
